Reaction: 3'-Phosphoadenylyl sulfate + Quercetin 3,3'-bissulfate <-> Adenosine 3',5'-bisphosphate + Quercetin 3,3',7-trissulfate (SABIO-RK)